Pathway figure: Contributions of Sodium-Hydrogen Exchanger 1 and Mitogen-Activated Protein Kinases to Enhanced Retinal Venular Constriction to Endothelin-1 in Diabetes
Paper: Contributions of Sodium-Hydrogen Exchanger 1 and Mitogen-Activated Protein Kinases to Enhanced Retinal Venular Constriction to Endothelin-1 in Diabetes. Yen-Lin Chen, et al. Diabetes. 2021 Oct;70(10):2353-2363. PMC8576499, F7

Caption: Schematic of proposed signaling pathway for constriction of retinal venules to ET-1 under normal conditions and in early type 1 diabetes. ET-1 activates venular smooth muscle ETARs and increases Ca2+ influx. The Ca2+-dependent activation of ROCK causes JNK activation, leading to vasoconstriction. In early diabetes, the elevated ET-1 promotes retinal venular constriction. Moreover, the cellular Ca2+ in the diabetic venule is further elevated by activating the p38 kinase-dependent NHE1/NCX/Ca2+pathway (red rectangular box), causing heightened ROCK and JNK activations and, consequently, enhanced vasoconstriction. Created with BioRender (BioRender.com).
